MNXR137401: Model-specific reaction, involved in the elongation of fatty acids

Reaction: 3-hydroxy-C26-CoA (MNXM10016) = trans-2-C26-CoA (MNXM13078) + H2O (WATER)
Not balanced or not checked.

The same reaction in each source database:
- ModelSEED rxn13169 (Model-specific reaction, involved in the elongation of fatty acids; Uelo_7): 3-hydroxy-C26-CoA = H2O + trans-2-C26-CoA
